OGT (Homo sapiens): relations recorded in Comparative Toxicogenomics Database
Pathway Commons computed the links between genes from records about chemicals. Many just mean that two genes share a chemical or a treatment in the cited papers.

OGT changes the state of CHEK2 [PMID 23029544]; FOXO1 [PMID 23029544]; FOXO3 [PMID 23029544]; GSK3B [PMID 23029544].
OGT controls expression of CDKN1B [PMID 23029544]; ITGAX [PMID 32272438]; PTPRC [PMID 32272438].
OGT has its state changed by OGA.
OGT is affected by (-)-epigallocatechin 3-gallate [PMID 22079256]; 2,2',4,4'-Tetrabromodiphenyl ether [PMID 31675489]; 3,3',5,5'-tetrabromobisphenol A [PMID 31675489]; 8-Br-cAMP [PMID 22079614]; Arsenic [PMID 31864032]; CGP 52608 [PMID 28238834]; DDT [PMID 25014179]; Delta(9)-tetrahydrocannabinol [PMID 32272438]; N,N,N',N'-tetrakis(2-pyridylmethyl)ethylenediamine [PMID 12756304]; Nicotine [PMID 16949557]; Vincristine [PMID 23649840]; all-trans-retinoic acid [PMID 15498508]; aristolochic acid A [PMID 33212167]; beauvericin [PMID 29203277]; benzo[a]pyrene [PMID 27901495]; benzo[a]pyrene diol epoxide I [PMID 19150397, 26238291]; bortezomib [PMID 20977926]; butyric acid [PMID 27231347]; cadmium sulfate [PMID 21783983]; caffeine [PMID 35688186]; cisplatin [PMID 21858171, 30871063]; cobalt dichloride [PMID 19320972, 19376846]; copper(II) oxide [PMID 22077320]; copper(II) sulfate [PMID 19549813]; cyclosporin A [PMID 20106945, 25562108, 27989131].
OGT is affected by decabromodiphenyl ether [PMID 31675489]; entinostat [PMID 27188386]; enzyme inhibitor [PMID 23301498]; hemin [PMID 27231347]; hydralazine [PMID 17183730]; hydrogen peroxide [PMID 20044591]; ivermectin [PMID 32959892]; lamivudine [PMID 15784690]; menadione [PMID 20044591]; methyl methanesulfonate [PMID 23649840]; methylmercury chloride [PMID 28001369]; paracetamol [PMID 21420995]; piroxicam [PMID 21858171]; potassium chromate [PMID 22079256]; progesterone [PMID 18037150, 18070364]; silicon dioxide [PMID 19073995, 25351596]; sodium arsenite [PMID 34032870]; sunitinib [PMID 31533062]; tamibarotene [PMID 15498508]; tert-butyl hydroperoxide [PMID 15336504]; trichostatin A [PMID 28542535]; tris(2-butoxyethyl) phosphate [PMID 29024780]; valproic acid [PMID 17183730, 23179753, 25979313, 27188386, 28001369]; zidovudine [PMID 15784690]; zinc sulfate [PMID 12756304].
OGT is in a complex with CHD4; HBG2; RORA.